Regulon: T-box(Asp) regulon
Species: Lactococcus lactis subsp. cremoris SK11
Database: RegPrecise 3
Biological process: Amino acid metabolism
Effector: Asp-tRNA
Regulator family: RF00230
Regulog: T-box(Asp) - Streptococcaceae
Regulator type: RNA regulatory element
Size: 3 genes in 1 operons
Method: comparative genomics reconstruction; positions are relative to the first gene's start codon

Regulated operons:
- hisS-yueA-aspS. Element: GTTATAATCAATTTG... at -182 (score 33.6). Genes: hisS (LACR_2228): Histidyl-tRNA synthetase (EC 6.1.1.21); yueA (LACR_2227): Diadenosine tetraphosphate (Ap4A) hydrolase and other HIT family hydrolases; aspS (LACR_2226): Aspartyl-tRNA synthetase (EC 6.1.1.12).
